Compound: Isoguvacine
KEGG compound C13694

[Properties]
* Formula: C6H9NO2
* Exact mass: 127.0633
* Mol weight: 127.14

[Cross-references]
* CAS: 64603-90-3
* PubChem: 586283
* ChEBI: 34799
* NIKKAJI: J668.315K
